Organism: Homo sapiens

Regulation collected from pathway and interaction resources:
- FOXP3 (Forkhead box protein P3) regulates transcription of [this gene product] [HTRIdb; PMID 20554955]
- Binding partners, no direction known: CCDC85B [HPRD, SPIKE; PMID 16189514]

Intercellular roles and location: intracellular

Target: ZNF821
Identifier: O75541
Protein name: Zinc finger protein 821